OR6C2 (olfactory receptor, family 6, subfamily C, member 2)
Signalling relations curated in SPIKE. Organism: Homo sapiens.

- Member of: Olfactory receptors-F6 (family)